Pathway: isopentenyl diphosphate biosynthesis via DXP pathway
Organism: Hyphomonas neptunium (strain ATCC 15444)

Class: Isoprenoid biosynthesis

Sub-pathway: isopentenyl diphosphate from 1-deoxy-D-xylulose 5-phosphate
Step 2 of 6: Bifunctional enzyme IspD/IspF, gene ispDF (HNE_2014), UniProt Q0C0N0, EC 2.7.7.60, 4.6.1.12
  2-C-methyl-D-erythritol 4-phosphate + CTP + H(+) = 4-CDP-2-C-methyl-D-erythritol + diphosphate [RHEA:13429]
  4-CDP-2-C-methyl-D-erythritol 2-phosphate = 2-C-methyl-D-erythritol 2,4-cyclic diphosphate + CMP [RHEA:23864]
  Cofactors: a divalent metal cation
  Function: Bifunctional enzyme that catalyzes the formation of 4-diphosphocytidyl-2-C-methyl-D-erythritol from CTP and 2-C-methyl-D-erythritol 4-phosphate (MEP) (IspD), and catalyzes the conversion of 4-diphosphocytidyl-2-C-methyl-D-erythritol 2-phosphate (CDP-ME2P) to 2-C-methyl-D-erythritol 2,4-cyclodiphosphate (ME-CPP) with a corresponding release of cytidine 5-monophosphate (CMP) (IspF).
  Evidence for the pathway: by sequence model
Step 3 of 6: 4-diphosphocytidyl-2-C-methyl-D-erythritol kinase, gene ispE (HNE_0676), UniProt Q0C4D8, EC 2.7.1.148
  4-CDP-2-C-methyl-D-erythritol + ATP = 4-CDP-2-C-methyl-D-erythritol 2-phosphate + ADP + H(+) [RHEA:18437]
  Evidence for the pathway: by sequence model
Step 4 of 6: Bifunctional enzyme IspD/IspF, gene ispDF (HNE_2014), UniProt Q0C0N0, EC 2.7.7.60, 4.6.1.12
  2-C-methyl-D-erythritol 4-phosphate + CTP + H(+) = 4-CDP-2-C-methyl-D-erythritol + diphosphate [RHEA:13429]
  4-CDP-2-C-methyl-D-erythritol 2-phosphate = 2-C-methyl-D-erythritol 2,4-cyclic diphosphate + CMP [RHEA:23864]
  Cofactors: a divalent metal cation
  Function: Bifunctional enzyme that catalyzes the formation of 4-diphosphocytidyl-2-C-methyl-D-erythritol from CTP and 2-C-methyl-D-erythritol 4-phosphate (MEP) (IspD), and catalyzes the conversion of 4-diphosphocytidyl-2-C-methyl-D-erythritol 2-phosphate (CDP-ME2P) to 2-C-methyl-D-erythritol 2,4-cyclodiphosphate (ME-CPP) with a corresponding release of cytidine 5-monophosphate (CMP) (IspF).
  Evidence for the pathway: by sequence model
Step 5 of 6: 4-hydroxy-3-methylbut-2-en-1-yl diphosphate synthase (flavodoxin), gene ispG (HNE_0621), UniProt Q0C4J3, EC 1.17.7.3
  (2E)-4-hydroxy-3-methylbut-2-enyl diphosphate + oxidized [flavodoxin] + H2O + 2 H(+) = 2-C-methyl-D-erythritol 2,4-cyclic diphosphate + reduced [flavodoxin] [RHEA:43604]
  Cofactors: [4Fe-4S] cluster
  Function: Converts 2C-methyl-D-erythritol 2,4-cyclodiphosphate (ME-2,4cPP) into 1-hydroxy-2-methyl-2-(E)-butenyl 4-diphosphate.
  Evidence for the pathway: by sequence model
Step 6 of 6: 4-hydroxy-3-methylbut-2-enyl diphosphate reductase, gene ispH (HNE_2713), UniProt Q0BYQ0, EC 1.17.7.4
  isopentenyl diphosphate + 2 oxidized [2Fe-2S]-[ferredoxin] + H2O = (2E)-4-hydroxy-3-methylbut-2-enyl diphosphate + 2 reduced [2Fe-2S]-[ferredoxin] + 2 H(+) [RHEA:24488]
  dimethylallyl diphosphate + 2 oxidized [2Fe-2S]-[ferredoxin] + H2O = (2E)-4-hydroxy-3-methylbut-2-enyl diphosphate + 2 reduced [2Fe-2S]-[ferredoxin] + 2 H(+) [RHEA:24825]
  Cofactors: [4Fe-4S] cluster
  Function: Catalyzes the conversion of 1-hydroxy-2-methyl-2-(E)-butenyl 4-diphosphate (HMBPP) into a mixture of isopentenyl diphosphate (IPP) and dimethylallyl diphosphate (DMAPP). Acts in the terminal step of the DOXP/MEP pathway for isoprenoid precursor biosynthesis.
  Evidence for the pathway: by sequence model
